Synergistic inhibitory effect of combining therapies targeting EGFR and mitochondria in sarcomas
The synergistic inhibitory effect of combining therapies targeting EGFR and mitochondria in sarcomas. Xiaochun Wang, et al. Oncotarget. 2020 Jan 7;11(1):46-61. PMC6967775, F1

In cancer cells, EGF or EGF-related ligands bind to EGFR and phosphorylate tyrosine kinase residues, activating three major signal transduction pathways: MAPK, PI3K/Akt and JAK/STAT, which promote cell survival. Upregulated PI3K/Akt activation also stimulates metabolic enzymes (i. e. hexokinase) to drive tumour metabolism. Cancer cells are reliant on mitochondrial metabolism for the increase of glucose to satisfy increased energy requirements. Glucose enters the cell via the glucose transporter (GLUT) to initiate glycolysis. HKII binds to voltage-dependent anion channel (VDAC) and adenine nucleotide translocase (ANT) to form a complex. Thus, the simultaneous inhibition of the EGFR signalling pathway and tumour metabolism pathway was explored. Gefitinib binds to the tyrosine kinase domain of EGFR to inhibit the activation of EGFR signalling whilst PENAO is transported across the plasma membrane and enters the mitochondrial matrix to interact with Cys57 and Cys257 residues in the ANT, perturb the mitochondrial permeability transition pore and decrease ATP delivery to the cancer cell.

Text mining of the figure suggests these Homo sapiens genes: EGF, EGFR, MTOR
Text mining of the figure suggests these Mus musculus genes: Egf, Egfr, ras, Mtor
